(2E)-decenoyl-CoA + NADP(+) = (2E,4E)-decadienoyl-CoA + NADPH + H(+)
Rhea reaction RHEA:53296

Left side:
- (2E)-decenoyl-CoA [trans-dec-2-enoyl-CoA(4−)]: CHEBI:61406; formula C31H48N7O17P3S, charge -4; SMILES CCCCCCC/C=C/C(=O)SCCNC(=O)CCNC(=O)[C@H](O)C(C)(C)COP(=O)([O-])OP(=O)([O-])OC[C@H]1O[C@@H](n2cnc3c(N)ncnc32)[C@H](O)[C@@H]1OP(=O)([O-])[O-]
- NADP(+) [NADP(3−)]: CHEBI:58349; formula C21H25N7O17P3, charge -3; SMILES NC(=O)c1ccc[n+]([C@@H]2O[C@H](COP(=O)([O-])OP(=O)([O-])OC[C@H]3O[C@@H](n4cnc5c(N)ncnc54)[C@H](OP(=O)([O-])[O-])[C@@H]3O)[C@@H](O)[C@H]2O)c1
Right side:
- (2E,4E)-decadienoyl-CoA [trans,trans-deca-2,4-dienoyl-CoA(4−)]: CHEBI:62244; formula C31H46N7O17P3S, charge -4; SMILES CCCCC/C=C/C=C/C(=O)SCCNC(=O)CCNC(=O)[C@H](O)C(C)(C)COP(=O)([O-])OP(=O)([O-])OC[C@H]1O[C@@H](n2cnc3c(N)ncnc32)[C@H](O)[C@@H]1OP(=O)([O-])[O-]
- NADPH [NADPH(4−)]: CHEBI:57783; formula C21H26N7O17P3, charge -4; SMILES NC(=O)C1=CN([C@@H]2O[C@H](COP(=O)([O-])OP(=O)([O-])OC[C@H]3O[C@@H](n4cnc5c(N)ncnc54)[C@H](OP(=O)([O-])[O-])[C@@H]3O)[C@@H](O)[C@H]2O)C=CC1
- H(+) [hydron]: CHEBI:15378; formula H, charge 1; SMILES [H+]
Reaction SMILES (left to right): CCCCCCC/C=C/C(=O)SCCNC(=O)CCNC(=O)[C@H](O)C(C)(C)COP(=O)([O-])OP(=O)([O-])OC[C@H]1O[C@@H](N2C=NC3=C(N)N=CN=C32)[C@H](O)[C@@H]1OP(=O)([O-])[O-].NC(=O)C1=CC=C[N+]([C@@H]2O[C@H](COP(=O)([O-])OP(=O)([O-])OC[C@H]3O[C@@H](N4C=NC5=C4N=CN=C5N)[C@H](OP(=O)([O-])[O-])[C@@H]3O)[C@@H](O)[C@H]2O)=C1>>CCCCC/C=C/C=C/C(=O)SCCNC(=O)CCNC(=O)[C@H](O)C(C)(C)COP(=O)([O-])OP(=O)([O-])OC[C@H]1O[C@@H](N2C=NC3=C2N=CN=C3N)[C@H](O)[C@@H]1OP(=O)([O-])[O-].NC(=O)C1=CN([C@@H]2O[C@H](COP(=O)([O-])OP(=O)([O-])OC[C@H]3O[C@@H](N4C=NC5=C4N=CN=C5N)[C@H](OP(=O)([O-])[O-])[C@@H]3O)[C@@H](O)[C@H]2O)C=CC1.[H+]
Status: approved, chemically balanced.
Gene Ontology function: GO:0008670 2,4-dienoyl-CoA reductase (NADPH) activity
Specific form of: a 4,5-saturated-(2E)-enoyl-CoA + NADP(+) = a (2E,4E)-dienoyl-CoA + NADPH + H(+) (RHEA:12136)

Enzymes curated in Swiss-Prot (1 proteins, 1 organisms):
- Escherichia coli (strain K12): fadH, 2,4-dienoyl-CoA reductase [(2E)-enoyl-CoA-producing] (P42593; experimental; PMID:18171025, PMID:6363415, PMID:9346310)

Literature: PMID:6363415, PMID:9346310, PMID:18171025
